A drug

## Properties
Formula: C6474H10024N1748O2010S42
Exact mass: 145760.4169
Mol weight: 145850.18
Type: Peptide Monoclonal antibody
Sequence: (Heavy chain) QVQLVQSGAE VKKPGASVKV SCKASGYSFT NYYIHWVRQA PGQRLEWMGW INAGNGNTKY SQKFQGRVTI TRDTSASTAY MELSSLRSED TAVYYCVRRQ RFPYYFDYWG QGTLVTVSSA STKGPSVFPL APSSKSTSGG TAALGCLVKD YFPEPVTVSW NSGALTSGVH TFPAVLQSSG LYSLSSVVTV PSSSLGTQTY ICNVNHKPSN TKVDKRVEPK SCDKTHTCPP CPAPELLGGP SVFLFPPKPK DTLMISRTPE VTCVVVDVSH EDPEVKFNWY VDGVEVHNAK TKPREEQYNS TYRVVSVLTV LHQDWLNGKE YKCKVSNKAL PAPIEKTISK AKGQPREPQV YTLPPSREEM TKNQVSLTCL VKGFYPSDIA VEWESNGQPE NNYKTTPPVL DSDGSFFLYS KLTVDKSRWQ QGNVFSCSVM HEALHNHYTQ KSLSLSPGK (Light chain) EIVLTQSPAT LSVSPGERAT LSCRASQSVG TNVAWYQQKP GQAPRVLIYS TSSRATGITD RFSGSGSGTD FTLTISRLEP EDFAVYYCQQ FNKSPLTFGG GTKVEIKRTV AAPSVFIFPP SDEQLKSGTA SVVCLLNNFY PREAKVQWKV DNALQSGNSQ ESVTEQDSKD STYSLSSTLT LSKADYEKHK VYACEVTHQG LSSPVTKSFN RGEC (Disulfide bridge: H22-H96, H146-H202, H222-L214, H228-H'228, H231-H'231, H263-H323, H369-H427, H'22-H'96, H'146-H'202, H'222-L'214, H'263-H'323, H'369-H'427, L23-L88, L134-L194, L'23-L'88, L'134-L'194)

## Efficacy
Antineoplastic, Anti-GM-CSF antibody

## Targets
CSF2

## Pathways of the targets
Cytokine-cytokine receptor interaction (hsa04060)
Hematopoietic cell lineage (hsa04640)

The drug described above: Lenzilumab (USAN/INN)
KEGG drug D11236

## Classification
Target-based classification of drugs > Cytokines and receptors > Cytokines > CSF and other factors > CSF2

## Cross-references
CAS: 1229575-09-0
PubChem: 384585214
